SCAMP1 (secretory carrier membrane protein 1)
Signalling relations curated in SPIKE. Organism: Homo sapiens.

- Interacts with: SCAMP2 (IP) [PMID 16713569]; TP53 (IP) [PMID 16713569]; UBE3A (IP) [PMID 16713569]; SYNRG (IP) [PMID 16713569]; ITSN1 (IP) [PMID 16713569]; CDS2 (IP) [PMID 16713569]; SNAP23 (IP) [PMID 16713569]; TIAF1 (IP) [PMID 16713569]